GEMIN5: innate immunity interactions
Curated in InnateDB. Organism: Homo sapiens.

BMI1 interacts with GEMIN5 (physical association). coimmunoprecipitation, epithelial cell, prostate gland, PMID 24457600; affinity chromatography technology, PMID 24457600
CTNNB1 physically interacts with GEMIN5 (physical interaction). coimmunoprecipitation, epithelial cell, colorectal adenocarcinoma cell line, PMID 16230076
GEMIN5 interacts with Stat3 (physical association). pull down, epithelial cell, embryonic kidney cell line, PMID 24013128
GEMIN5 physically interacts with MAP2K4 (physical interaction). coimmunoprecipitation, kidney cell line, PMID 17541429; gst pull down, PMID 17541429; pull down, PMID 17541429
GEMIN5 physically interacts with MAP3K5 (physical interaction). coimmunoprecipitation, kidney cell line, PMID 17541429; gst pull down, PMID 17541429; pull down, PMID 17541429
GEMIN5 physically interacts with MAPK8 (physical interaction). coimmunoprecipitation, kidney cell line, PMID 17541429; gst pull down, PMID 17541429; pull down, PMID 17541429
Ipo13 interacts with GEMIN5 (physical association). two hybrid, PMID 27993670